Anaplerotic Reactions in Escherichia coli ABU 83972
Subsystem of iECABU_c1320, a genome-scale metabolic model of Escherichia coli ABU 83972. It holds 8 reactions and 10 genes.

- Isocitrate => Glyoxylate + Succinate in the cytosol. Isocitrate lyase (EC 4.1.3.1), encoded by aceA.
- Acetyl-CoA + Glyoxylate + H2O => CoA + H+ + L-Malate in the cytosol. Malate synthase (EC 2.3.3.9), encoded by aceB or glcB.
- L-Malate + NAD+ => CO2 + NADH + Pyruvate in the cytosol. Malic enzyme (NAD) (EC 1.1.1.38, 1.1.1.39), encoded by sfcA.
- L-Malate + NADP+ => CO2 + NADPH + Pyruvate in the cytosol. Malic enzyme (NADP) (EC 1.1.1.40), encoded by maeB.
- H2O + Diphosphate => H+ + 2 Phosphate in the cytosol. Inorganic diphosphatase (EC 3.6.1.1), encoded by surE or ppa or ppx.
- H2O + Inorganic triphosphate => H+ + Phosphate + Diphosphate in the cytosol. Inorganic triphosphatase (EC 3.6.1.25), encoded by ppx or surE.
- CO2 + H2O + Phosphoenolpyruvate => H+ + Oxaloacetate + Phosphate in the cytosol. Phosphoenolpyruvate carboxylase (EC 4.1.1.31), encoded by ppc.
- ATP + Oxaloacetate => ADP + CO2 + Phosphoenolpyruvate in the cytosol. Phosphoenolpyruvate carboxykinase (EC 4.1.1.49), encoded by pckA.